MNXR151715: L-methionine-R-sulfoxide reductase

Reaction: L-methionine (R)-S-oxide (MNXM2245) + Thioredoxin (MNXM741334) = thioredoxin disulfide (MNXM729076) + L-methionine (MNXM738804) + H2O (WATER)
Not balanced or not checked.
Compounds:
- L-methionine (R)-S-oxide (MNXM2245; chebi:58773), C5H11NO3S, charge 0, SMILES C[S@@](=O)CC[C@H]([NH3+])C(=O)[O-]
- Thioredoxin (MNXM741334; keggC:C00342), C10H14N4O4S2*4, charge 0, SMILES [*]N[C@@H](CS)C(=O)N[C@@H]([*])C(=O)N[C@@H]([*])C(=O)N[C@@H](CS)C([*])=O
- thioredoxin disulfide (MNXM729076; chebi:18191), C6H8N2O2S2*4, charge 0, SMILES [*]N[C@@H](CSSC[C@H](N[*])C([*])=O)C([*])=O
- L-methionine (MNXM738804; chebi:57844), C5H11NO2S, charge 0, SMILES CSCC[C@H]([NH3+])C(=O)[O-]
- H2O (WATER; mnx:WATER), H2O, charge 0, SMILES [H]O[H]
EC numbers: 1.8.4.14 (L-methionine (R)-S-oxide reductase)

The same reaction in each source database:
- BiGG METSOXR2 (L-methionine-R-sulfoxide reductase): H2O H2O + L-Methionine + Oxidized thioredoxin = L-methionine-R-sulfoxide + Reduced thioredoxin
